Cfh PMID:23844226
GO-CAM causal activity model. Organism: Mus musculus.
Gene products: Cd55, Cfh

Steps, upstream to downstream:
1. activity of Cfh [mutant phenotype: PMID 23844226]
   is causally upstream of or within retinal pigment epithelium development [mutant phenotype: PMID 23844226]

2. activity of Cfh [mutant phenotype: PMID 23844226]
   is causally upstream of or within step 3 (gene expression) [mutant phenotype: PMID 23844226]

3. gene expression
   input: Cd55 [PMID 23844226]